# (Gal)4 (GlcNAc)6 (Man)3 (Neu5Ac)4
KEGG glycan G03738

[Properties]
Mass: 3537.2
Composition: (Gal)4 (GlcNAc)6 (Man)3 (Neu5Ac)4

[Cross-references]
CCSD
GlyTouCan: G88122ZQ
JCGGDB: JCGG-STR010411
